4-(benzylamino)-2-((2-(3-chloro-4-hydroxyphenyl)ethyl)amino)pyrimidine-5-carboxamide
Homo sapiens, Comparative Toxicogenomics Database, MeSH C544923

Interactions in context:
- 4-(benzylamino)-2-((2-(3-chloro-4-hydroxyphenyl)ethyl)amino)pyrimidine-5-carboxamide inhibits the reaction [IL4 protein results in increased expression of and results in increased secretion of CCL11 protein] (PMID 25111027)

Effects on cell and tissue processes:
- 4-(benzylamino)-2-((2-(3-chloro-4-hydroxyphenyl)ethyl)amino)pyrimidine-5-carboxamide inhibits the reaction [IL4 protein results in increased positive regulation of eosinophil chemotaxis], in Eosinophils, Cell Line, Tumor (PMID 25111027)
